Organism: Bacillus cereus (strain 03BB102)

Sub-pathway: L-seryl-tRNA(Sec) from L-serine and tRNA(Sec)
Step 1 of 1: Serine--tRNA ligase, gene serS (BCA_0018), UniProt C1ES19, EC 6.1.1.11
  tRNA(Ser) + L-serine + ATP = L-seryl-tRNA(Ser) + AMP + diphosphate + H(+) [RHEA:12292]
  tRNA(Sec) + L-serine + ATP = L-seryl-tRNA(Sec) + AMP + diphosphate + H(+) [RHEA:42580]
  Location: Cytoplasm
  Evidence for the pathway: by sequence model

Pathway: selenocysteinyl-tRNA(Sec) biosynthesis (aminoacyl-trna biosynthesis) in Bacillus cereus (strain 03BB102).
